EC 4.1.3.3: N-acetylneuraminate lyase (BRENDA) (part 2 of 6)
Reaction: aceneuramate = N-acetyl-D-mannosamine + pyruvate

Substrates and products (continued):
- N-acetylneuraminate <=> N-acetyl-D-mannosamine + pyruvate (reversible aldol cleavage of N-acetylneuraminic acid); Pasteurella multocida [Huynh 2013]
- N-acetylneuraminate <=> N-acetyl-D-mannosamine + pyruvate (the enzyme catalyzes the reversible condensation of pyruvate with N-acetyl-D-mannosamine to yield the sialic acid N-acetylneuraminic acid); Haemophilus influenzae [Daniels 2014]
- N-Acetylneuraminic acid -> N-Acetyl-D-mannosamine + pyruvate; Clostridium perfringens, Pasteurella sp., Sus scrofa, Haemophilus influenzae, Corynebacterium diphtheriae, Corynebacterium belfanti, Corynebacterium ulcerans, Corynebacterium pseudotuberculosis, Escherichia coli [Barnett 1971, Mueller 1995, Schauer 1996, Lilley 1998, Arden 1972, Joerger 2003, Woodhall 2005]
- N-Acetylneuraminic acid <=> N-Acetyl-D-mannosamine + pyruvate; Escherichia coli, Clostridium perfringens, Bos taurus, Rattus norvegicus, Sus scrofa, Haemophilus influenzae, Homo sapiens [Uchida 1984, Nees 1976, DeVries 1972, Sirbasku 1970, Deijl 1983, Comb 1960, Izard 1994, Ferrero 1996, Wada 2003, Schauer 1999, Kruger 2001, Sommer 1999, Barbosa 2000]
- N-Acetylneuraminic acid <=> N-Acetyl-D-mannosamine + pyruvate (formation of a Schiff base); Haemophilus influenzae [Smith 1999]
- N-Acetylneuraminic acid <=> N-Acetyl-D-mannosamine + pyruvate (syn: Neu5Ac); Escherichia coli [Kok 2001]
- N-acetylneuraminic acid <=> N-acetylmannosamine + pyruvate; Escherichia coli [Campeotto 2010]
- N-acetylneuraminic acid <=> pyruvate + N-acetyl-D-mannosamine; Lactiplantibacillus plantarum [Sanchez-Carron 2011]
- N-Formylneuraminic acid -> ?; Clostridium perfringens [Schauer 1971, Schauer 1999]
- N-Glycolylneuraminic acid -> ?; Escherichia coli, Sus scrofa, Clostridium perfringens [Uchida 1984, Schauer 1996, Schauer 1971, Comb 1960, Aisaka 1991, Ferrero 1996, Schauer 1999]
- N-Glycolylneuraminic acid -> ? (47% the activity with N-acetylneuraminic acid); Sus scrofa [Sommer 1999]
- N-Glycolylneuraminic acid -> ? (60% the rate of N-acetylneuraminic acid); Homo sapiens [Barbosa 2000]
- N-Monochloracetylneuraminic acid -> ?; Clostridium perfringens [Schauer 1971, Schauer 1999]
- N-Monofluoracetylneuraminic acid -> ?; Clostridium perfringens [Schauer 1971]
- N-Succinylneuraminic acid -> ?; Clostridium perfringens [Schauer 1971]
- pyruvate + alpha-D-Galp-(1,6)-D-Manp -> alpha-D-Galp-(1,9)-D-deoxyneuraminic acid; Escherichia coli [Yu 2006]

Metals and ions:
- no requirement; Escherichia coli, Clostridium perfringens [Uchida 1984, Barnett 1971]
- no requirement for metal ions; Sus scrofa [Sommer 1999]
- not influenced by Na+ and Mg2+; Mycoplasma sp. [Wang 2018]
- Ba2+ (about 170% activity at 5 mM and pH 7.5 for N-acetylneuraminate synthesis); Corynebacterium glutamicum [Ji 2015]
- Ca2+ (about 115% activity at 5 mM); Mycoplasma sp. [Wang 2018]
- Co2+ (about 225% activity at 5 mM and pH 7.5 for N-acetylneuraminate synthesis); Corynebacterium glutamicum [Ji 2015]
- Fe3+ (about 125% activity at 5 mM and pH 7.5 for N-acetylneuraminate synthesis); Corynebacterium glutamicum [Ji 2015]
- K+ (about 115% activity at 5 mM); Mycoplasma sp. [Wang 2018]
- Mg2+ (about 270% activity at 5 mM and pH 7.5 for N-acetylneuraminate synthesis); Corynebacterium glutamicum [Ji 2015]
- Ni2+ (about 110% activity at 5 mM); Mycoplasma sp. [Wang 2018]
- Ni2+ (about 220% activity at 5 mM and pH 7.5 for N-acetylneuraminate synthesis); Corynebacterium glutamicum [Ji 2015]

Activators (+):
- EDTA (about 120% activity at 5 mM); Mycoplasma sp. [Wang 2018]
- EDTA (about 120% activity at 5 mM and pH 7.5 for N-acetylneuraminate synthesis and about 150% activity at 5 mM and pH 8.5 for N-acetylneuraminate cleavage); Corynebacterium glutamicum [Ji 2015]
- Triton X-100 (about 150% activity at 5 mM and pH 8.5 for N-acetylneuraminate synthesis and about 220% activity at 5 mM and pH 8.5 for N-acetylneuraminate cleavage); Corynebacterium glutamicum [Ji 2015]
- TritonX-100 (about 120% activity at 5 mM); Mycoplasma sp. [Wang 2018]

Inhibitors (-):
- (2R)-sialic acid alditol; Staphylococcus aureus [North 2016]
- (2R,3R)-2,3,4-trihydroxy-N,N-dipropylbutanamide (competitive inhibitor); Escherichia coli [Campeotto 2010]
- 3-Fluorosialic acid; Bos taurus [Sirbasku 1970]
- 4-chloromercuribenzoate; Clostridium perfringens, Sus scrofa [Schauer 1999]
- 4-chloromercuribenzoate (about 50% inhibition at 1 mM); Sus scrofa [Sommer 1999]
- 5,5-dithiobis(2-nitrobenzoic acid) (50% residual activity at 0.3 mg/ml); Sus scrofa [Schauer 1996]
- 5-Diazonium-1-H-tetrazole; Clostridium perfringens, Sus scrofa [Schauer 1999]
- 5-Diazonium-1-H-tetrazole (20% residual activity at 5 mM); Sus scrofa [Schauer 1996]
- Ag+; Clostridium perfringens [Barnett 1971]
- Ag+ (0% residual activity at 0.01 mM); Clostridium perfringens [DeVries 1972]
- Ag+ (0% residual activity at 0.1 mM, 6% residual activity at 0.01 mM); Escherichia coli [Uchida 1984]
- Ag+ (36% inhibition after 15 min at 20°C); Homo sapiens [Barbosa 2000]
- Bromopyruvate; Clostridium perfringens, Sus scrofa [DeVries 1972, Schauer 1999]
- Bromopyruvate (50% residual activity after incubation for 4.2 min with 1 mM bromopyruvate at pH 7.2, 37°C); Clostridium perfringens [Barnett 1971]
- cetyltrimethylammonium bromide (40% inhibition at 5 mM); Mycoplasma sp. [Wang 2018]
- Chloropyruvate; Clostridium perfringens [Barnett 1974]
- CN- (50% residual activity at 20 mM); Sus scrofa [Schauer 1996]
- CTAB (about 30% residual activity at 5 mM and pH 7.5 for N-acetylneuraminate synthesis and almost complete inhibition at 5 mM for N-acetylneuraminate cleavage); Corynebacterium glutamicum [Ji 2015]
- Cu2+; Escherichia coli [Ferrero 1996]
- Cu2+ (20% inhibition at 1 mM); Sus scrofa [Sommer 1999]
- Cu2+ (37% residual activity at 1 mM, 89% residual activity at 0.1 mM); Escherichia coli [Uchida 1984]
- Cu2+ (50% inhibition at 1 mM); Bos taurus [Sirbasku 1970]
- Cu2+ (7% residual activity at 1 mM); Escherichia coli [Aisaka 1991]
- Cu2+ (70% residual activity at 1 mM); Clostridium perfringens [Nees 1976]
- Cu2+ (76% residual activity at 1 mM, 91% residual activity at 0.1 mM); Clostridium perfringens [DeVries 1972]
- cyanide; Clostridium perfringens, Sus scrofa [Schauer 1999]
- diethyldicarbonate (28% residual activity at 1 mM); Escherichia coli [Aisaka 1991]
- diethyldicarbonate (50% residual activity at 0.1%); Sus scrofa [Schauer 1996]
- diethylpyrocarbonate; Sus scrofa [Schauer 1999]
- dihydroxyacetone (2% residual activity at 10 mM); Escherichia coli [Aisaka 1991]
- diisopropylfluorophosphate; Clostridium perfringens, Sus scrofa [Schauer 1999]
- DL-glyceraldehyde (0% residual activity at 10 mM); Escherichia coli [Aisaka 1991]
- Fe2+ (30% residual activity at 1 mM); Clostridium perfringens [Nees 1976]
- Fe2+ (38% residual activity at 5 mM); Clostridium perfringens [DeVries 1972]
- Fe2+ (40% inhibition at 1 mM); Sus scrofa [Sommer 1999]
- Fe2+ (78% residual activity at 1 mM); Escherichia coli [Aisaka 1991]
- Fe3+ (50% inhibition at 1 mM); Bos taurus [Sirbasku 1970]
- Fe3+ (complete inhibition at 5 mM); Mycoplasma sp. [Wang 2018]
- heavy metal ions; Clostridium perfringens [Nees 1976, DeVries 1972]
- Hg2+; Clostridium perfringens, Bos taurus, Escherichia coli [Barnett 1971, Sirbasku 1970, Ferrero 1996]
- Hg2+ (0% residual activity at 0.1 mM, 22% residual activity at 0.01 mM); Escherichia coli [Uchida 1984]
- Hg2+ (0% residual activity at 1 mM); Clostridium perfringens [Nees 1976]
- Hg2+ (0% residual activity at 1 mM, 9% residual activity at 0.01 mM); Clostridium perfringens [DeVries 1972]
- Hg2+ (43% inhibition after 15 min at 20°C); Homo sapiens [Barbosa 2000]
- Hg2+ (45% inhibition at 1 mM); Sus scrofa [Sommer 1999]
- hydrogen peroxide (0% residual activity at 10 mM, 16% residual activity at 1 mM); Escherichia coli [Uchida 1984]
- Iodine (0% residual activity at 0.01 mM, 45% residual activity at 0.001 mM); Escherichia coli [Uchida 1984]
- L-lysine (50% inhibition at 0.2 mM, inhibits wild-type enzyme, but not mutant enzymes); Escherichia coli [Joerger 2003]
- Mn2+ (20% residual activity at 10 mM); Escherichia coli [Ferrero 1996]
- N-Acetyl-4-oxo-D-neuraminic acid; Clostridium perfringens, Escherichia coli [Gross 1988, Schauer 1971]
- N-bromosuccinimide; Sus scrofa [Schauer 1999]
- N-bromosuccinimide (0% residual activity at 0.01 mM, 36% residual activity at 0.001 mM); Escherichia coli [Uchida 1984]
- N-bromosuccinimide (0% residual activity at 0.1 mM, 36% residual activity at 0.01 mM); Escherichia coli [Aisaka 1991]
- N-ethylmaleimide; Clostridium perfringens, Sus scrofa [DeVries 1972, Schauer 1999]
- N-ethylmaleimide (25-27% residual activity at 1 mM); Escherichia coli [Ferrero 1996]
- N-Monofluoroacetylneuraminic acid; Clostridium perfringens [Schauer 1971]
- NaBH4; Clostridium perfringens, Sus scrofa, Escherichia coli [DeVries 1972, Schauer 1996, Aisaka 1991]
- o-phenanthroline (40% residual activity at 0.1 mM); Sus scrofa [Schauer 1996]
- p-chloromercuribenzoate; Clostridium perfringens [DeVries 1972]
- p-chloromercuribenzoate (0% residual activity at 0.01 mM, 44% residual activity at 0.001 mM); Escherichia coli [Aisaka 1991]
- p-chloromercuribenzoate (0% residual activity at 0.1 mM, 9% residual activity at 0.01 mM); Escherichia coli [Uchida 1984]
- p-chloromercuribenzoate (2-7% residual activity at 1 mM); Escherichia coli [Ferrero 1996]
- p-chloromercuribenzoate (70% residual activity at 0.1 mM); Sus scrofa [Schauer 1996]
- phenylmethylsulfonyl fluoride; Sus scrofa [Schauer 1999]
- pyruvate; Clostridium perfringens, Sus scrofa [Schauer 1999]
- pyruvate (30% residual activity at 10 mM); Escherichia coli [Aisaka 1991]
- pyruvate (36% inhibition at 1 mM, 65% inhibition at 5 mM); Homo sapiens [Barbosa 2000]
- pyruvate (elimination); Escherichia coli, Clostridium perfringens [Uchida 1984, Nees 1976]
- Rose bengal; Clostridium perfringens, Sus scrofa [Schauer 1999]
- SDS (20% inhibition at 5 mM); Mycoplasma sp. [Wang 2018]
- SDS (about 30% residual activity at 5 mM and pH 7.5 for N-acetylneuraminate synthesis and almost complete inhibition at 5 mM for N-acetylneuraminate cleavage); Corynebacterium glutamicum [Ji 2015]
- Zn2+ (1% residual activity at 10 mM); Escherichia coli [Ferrero 1996]
- Zn2+ (30% inhibition at 5 mM); Mycoplasma sp. [Wang 2018]
- Zn2+ (about 25% residual activity at 5 mM and pH 7.5 for N-acetylneuraminate synthesis and almost complete inhibition at 5 mM and pH 7.5 for N-acetylneuraminate cleavage); Corynebacterium glutamicum [Ji 2015]

Ki:
- 0.39 mM for (2R)-sialic acid alditol (at 30°C, pH not specified in the publication); Staphylococcus aureus [North 2016]
- 1 mM for Cu2+; Bos taurus [Sirbasku 1970]
- 1 mM for Fe3+; Bos taurus [Sirbasku 1970]
- 1.2 mM for pyruvate (pH 7.4, 37°C); Homo sapiens [Barbosa 2000]
- 1.3 mM for (2R,3R)-2,3,4-trihydroxy-N,N-dipropylbutanamide (E192N mutant protein , pH 7.5, 25°C); Escherichia coli [Campeotto 2010]

KM:
- with substrate N-acetylneuraminic acid increasing Km with increasing pH; Clostridium perfringens [Nees 1976]
- 0.013 mM for N-acetylneuraminate (purified recombinant mutant K165C, pH 7.4, 30°C); Staphylococcus aureus [Timms 2013]
- 0.015 mM for N-acetylneuraminate (purified recombinant mutant K165-gamma-thialysine, pH 6.8, 30°C); Staphylococcus aureus [Timms 2013]
- 0.023 mM for N-acetylneuraminate (purified recombinant mutant K165-gamma-thialysine, pH 7.4, 30°C); Staphylococcus aureus [Timms 2013]
- 0.036 mM for N-acetylneuraminate (purified recombinant wild-type enzyme, pH 7.4, 30°C); Staphylococcus aureus [Timms 2013]
- 0.04 mM for N-acetylneuraminate (purified recombinant wild-type enzyme, pH 6.8, 30°C); Staphylococcus aureus [Timms 2013]
- 0.2 mM for (5R,6R)-7-(dipropylamino)-4,5,6-trihydroxy-2,7-dioxoheptanoic acid (E192M mutant protein, pH 7.5, 25°C); Escherichia coli [Campeotto 2010]
- 0.2 mM for (5R,6R)-7-(dipropylamino)-4,5,6-trihydroxy-2,7-dioxoheptanoic acid (E192P mutant protein, pH 7.5, 25°C); Escherichia coli [Campeotto 2010]
- 0.27 mM for N-acetylneuraminate (mutant enzyme P193Y, at pH 7.0 and 37°C); Limosilactobacillus antri [Garcia-Garcia 2014]
- 0.3 mM for (5R,6R)-7-(dipropylamino)-4,5,6-trihydroxy-2,7-dioxoheptanoic acid (E192F mutant protein, pH 7.5, 25°C); Escherichia coli [Campeotto 2010]
- 0.32 mM for N-acetylneuraminate (wild type enzyme, at pH 7.0 and 37°C); Latilactobacillus sakei [Garcia-Garcia 2014]
- 0.35 mM for (2S,4S,5R,6R)-5-(acetylamino)-6-[(dipropylamino)carbonyl]-2,4-dihydroxytetrahydro-pyran-2-carboxylic acid (pH 7.5, 25°C, mutant enzyme E192V); Escherichia coli [Williams 2005]
- 0.39 mM for (2R,3R,4R)-6-[(aminooxy)carbonyl]-3,4,6-trihydroxy-N-propyltetrahydro-2H-pyran-2-carboxamide (mutant enzyme E192N); Haemophilus influenzae [Woodhall 2005]
- 0.39 mM for (2S,4S,5R,6R)-5-(acetylamino)-6-[(dipropylamino)carbonyl]-2,4-dihydroxytetrahydro-pyran-2-carboxylic acid (pH 7.5, 25°C, mutant enzyme E192N); Escherichia coli [Williams 2005]
- 0.4 mM for (5R,6R)-7-(dipropylamino)-4,5,6-trihydroxy-2,7-dioxoheptanoic acid (E192N mutant protein, pH 7.7.5, 25°C); Escherichia coli [Campeotto 2010]
- 0.4 mM for (5R,6R)-7-(dipropylamino)-4,5,6-trihydroxy-2,7-dioxoheptanoic acid (E192V mutant protein, pH 7.5, 25°C); Escherichia coli [Campeotto 2010]
- 0.4 mM for N-acetylneuraminic acid (pH 7.2, Y133F mutant); Clostridium perfringens [Kruger 2001]
- 0.5 mM for (2S,4S,5R,6R)-5-(acetylamino)-6-[(dipropylamino)carbonyl]-2,4-dihydroxytetrahydro-pyran-2-carboxylic acid (pH 7.5, 25°C, mutant enzyme E192S); Escherichia coli [Williams 2005]
- 0.5 mM for (5R,6R)-7-(dipropylamino)-4,5,6-trihydroxy-2,7-dioxoheptanoic acid (E192H mutant protein, pH 7.5, 25°C); Escherichia coli [Campeotto 2010]
- 0.5 mM for pyruvate (mutant enzyme P193Y, at pH 7.0 and 37°C); Limosilactobacillus antri [Garcia-Garcia 2014]
- 0.6 mM for (5R,6R)-7-(dipropylamino)-4,5,6-trihydroxy-2,7-dioxoheptanoic acid (E192S mutant protein, pH 7.5, 25°C); Escherichia coli [Campeotto 2010]
- 0.7 mM for (5R,6R)-7-(dipropylamino)-4,5,6-trihydroxy-2,7-dioxoheptanoic acid (E192Q mutant protein, pH 7.5, 25°C); Escherichia coli [Campeotto 2010]
- 1 mM for N-acetylneuraminic acid (pH 7.2, Y133H mutant); Clostridium perfringens [Kruger 2001]
- 1 mM for N-acetylneuraminic acid (pH 7.4, 75°C); Sus scrofa [Sommer 1999]
- 1-4 mM for pyruvate (recombinant His-taggged enzyme, pH 7.0, 37°C); Staphylococcus carnosus [Garcia Garcia 2012]
- 1.1 mM for (5R,6R)-7-(dipropylamino)-4,5,6-trihydroxy-2,7-dioxoheptanoic acid (E192D mutant protein, pH 7.5, 25°C); Escherichia coli [Campeotto 2010]
- 1.1 mM for N-acetylneuraminate (wild type enzyme, at pH 7.0 and 37°C); Limosilactobacillus antri [Garcia-Garcia 2014]
- 1.1 mM for pyruvate (wild type enzyme, at pH 7.0 and 37°C); Limosilactobacillus antri [Garcia-Garcia 2014]
- 1.2 mM for N-acetylneuraminate (mutant enzyme G211S, at pH 7.0 and 37°C); Limosilactobacillus antri [Garcia-Garcia 2014]
- 1.4 mM for N-acetylneuraminic acid (pH 7.4, 37°C); Homo sapiens [Barbosa 2000]
- 1.5-3.7 mM for N-acetylneuraminic acid; Sus scrofa [Schauer 1999]
- 1.7 mM for N-acetylneuraminic acid (pH 7.4, 37°C); Sus scrofa [Sommer 1999]
- 1.75 mM for N-acetylneuraminic acid; Clostridium perfringens [DeVries 1972]
- 1.75 mM for N-Formylneuraminic acid; Clostridium perfringens [Schauer 1971]
- 1.8 mM for N-acetylneuraminate (at pH 7.0 and 37°C); Mycoplasma sp. [Wang 2018]
- 1.8 mM for N-acetylneuraminic acid; Clostridium perfringens [Schauer 1971]
- 1.8 mM for N-acetylneuraminic acid (pH 7.0, 37°C); Lactiplantibacillus plantarum [Sanchez-Carron 2011]
- 1.9-3.9 mM for N-acetylneuraminic acid; Clostridium perfringens [Schauer 1999]
- 1.93 mM for N-Succinylneuraminic acid; Clostridium perfringens [Schauer 1971]
- 10 mM for N-Monofluoracetylneuraminic acid; Clostridium perfringens [Schauer 1971]
- 10.1 mM for N-acetyl-D-neuraminic acid (pH 7.5, 25°C, mutant enzyme Y98H/F115L/N153Y/V251I/V265I/Y281C); Escherichia coli [Hsu 2005]
- 10.6 mM for (2S,4S,5R,6R)-5-(acetylamino)-6-[(dipropylamino)carbonyl]-2,4-dihydroxytetrahydro-pyran-2-carboxylic acid (pH 7.5, 25°C, wild-type enzyme); Escherichia coli [Williams 2005]
- 10.7 mM for N-acetyl-D-neuraminic acid (pH 7.5, 25°C, mutant enzyme S208G); Escherichia coli [Williams 2005]
- 11 mM for (2R,3R,4R)-6-[(aminooxy)carbonyl]-3,4,6-trihydroxy-N-propyltetrahydro-2H-pyran-2-carboxamide (wild-type enzyme); Haemophilus influenzae [Woodhall 2005]
- 11 mM for (5R,6R)-7-(dipropylamino)-4,5,6-trihydroxy-2,7-dioxoheptanoic acid (wild type (E192), pH 7.5, 25°C); Escherichia coli [Campeotto 2010]
- 11.4 mM for D-3-deoxy-manno-2-octulosonic acid (pH 7.5, 25°C, mutant enzyme E60A/Y98H/F115L/N153Y/D150G/V251I/V265I/Y281C/N153Y); Escherichia coli [Hsu 2005]
- 1100 mM for N-acetylneuraminic acid (pH 7.2, D187N mutant); Clostridium perfringens [Kruger 2001]
- 12.1 mM for N-acetyl-D-neuraminic acid (pH 7.5, 25°C, mutant enzyme Y98H/F115L/V251I/V265I); Escherichia coli [Hsu 2005]
- 12.3 mM for D-3-deoxy-manno-2-octulosonic acid (pH 7.5, 25°C, mutant enzyme Y98H/F115L); Escherichia coli [Hsu 2005]
- 12.5 mM for N-acetyl-4-O-acetylneuraminic acid; Clostridium perfringens [Schauer 1971]
- 12.5 mM for pyruvate (wild type enzyme, at pH 7.0 and 37°C); Latilactobacillus sakei [Garcia-Garcia 2014]
- 127 mM for N-acetyl-L-neuraminic acid (pH 7.5, 25°C, mutant enzyme Y98H/F115L/V251I/V265I); Escherichia coli [Hsu 2005]
- 13.8 mM for D-3-deoxy-manno-2-octulosonic acid (pH 7.5, 25°C, wild-type enzyme); Escherichia coli [Hsu 2005]
- 131.7 mM for N-acetyl-D-mannosamine (recombinant enzyme, pH and temperature not specified in the publication); Staphylococcus hominis [Zhou 2013]
- 14.1 mM for L-3-deoxy-manno-2-octulosonic acid (pH 7.5, 25°C, mutant enzyme Y98H/F115L); Escherichia coli [Hsu 2005]
- 14.5 mM for D-3-deoxy-manno-2-octulosonic acid (pH 7.5, 25°C, mutant enzyme Y98H/F115L/V251I); Escherichia coli [Hsu 2005]
- 14.7 mM for pyruvate (at pH 7.5 and 37°C); Corynebacterium glutamicum [Ji 2015]
- 149 mM for N-acetyl-D-mannosamine (recombinant His-taggged enzyme, pH 7.0, 37°C); Staphylococcus carnosus [Garcia Garcia 2012]
- 15.3 mM for N-acetyl-D-neuraminic acid (pH 7.5, 25°C, mutant enzyme E60A/Y98H/F115L/N153Y/D150G/V251I/V265I/Y281C/N153Y); Escherichia coli [Hsu 2005]
- 160 mM for N-acetyl-D-mannosamine (pH 7.0, 37°C); Lactiplantibacillus plantarum [Sanchez-Carron 2011]
- 160 mM for N-acetyl-D-mannosamine (soluble enzyme, pH not specified in the publication, temperature not specified in the publication); Lactiplantibacillus plantarum [Garcia-Garcia 2011]
- 17 mM for N-acetyl-D-neuraminic acid (pH 7.5, 25°C, mutant enzyme E192S); Escherichia coli [Williams 2005]
- 17 mM for N-acetylneuraminic acid (pH 7.2, E188Q mutant); Clostridium perfringens [Kruger 2001]
- 180 mM for N-acetyl-D-mannosamine; Escherichia coli K-12 [Li 2008]
- 19.9 mM for pyruvate (pH 7.0, 37°C); Lactiplantibacillus plantarum [Sanchez-Carron 2011]
- 19.9 mM for pyruvate (soluble enzyme, pH not specified in the publication, temperature not specified in the publication); Lactiplantibacillus plantarum [Garcia-Garcia 2011]
- 2 mM for N-Acetyl-8-O-acetylneuraminic acid; Clostridium perfringens [Schauer 1971]
- 2 mM for N-acetylneuraminate (mutant enzyme G210S/Y213G, at pH 7.0 and 37°C); Limosilactobacillus antri [Garcia-Garcia 2014]
- 2 mM for N-acetylneuraminate (recombinant His-taggged enzyme, pH 7.0, 37°C); Staphylococcus carnosus [Garcia Garcia 2012]
- 2 mM for N-acetylneuraminic acid (pH 7.2, 50 mM phosphate buffer, wild-type); Clostridium perfringens [Kruger 2001]
- 2-3 mM for pyruvate; Pasteurella multocida [Li 2008]
- 2.1 mM for N-acetyl-D-neuraminic acid (pH 7.5, 25°C, mutant enzyme Y98H/F115L); Escherichia coli [Hsu 2005]
- 2.2 mM for N-acetylneuraminate (wild-type enzyme, pH 7.4, 30°C); Haemophilus influenzae [Daniels 2014]
- 2.2 mM for N-glycolylneuraminic acid; Clostridium perfringens [Schauer 1971]
- 2.4 mM for L-3-deoxy-manno-2-octulosonic acid (pH 7.5, 25°C, mutant enzyme Y98H/F115L/N153Y/V251I/V265I/Y281C); Escherichia coli [Hsu 2005]
- 2.4 mM for N-acetylneuraminic acid; Bos taurus [Sirbasku 1970]
- 2.4 mM for N-acetylneuraminic acid (pH 7.2, Y133C mutant); Clostridium perfringens [Kruger 2001]
- 2.5 mM for N-acetylneuraminate; Escherichia coli K-12 [Li 2008]
- 2.51 mM for N-acetylneuraminate (mutant enzyme L171N/I229N, in sodium phosphate buffer (100 mM, pH 7.6), at 30°C); Escherichia coli [Devenish 2009]
- 2.54 mM for (2S,4S,5R,6R)-5-(acetylamino)-6-[(dipropylamino)carbonyl]-2,4-dihydroxytetrahydro-pyran-2-carboxylic acid (pH 7.5, 25°C, mutant enzyme S208G); Escherichia coli [Williams 2005]
- 2.6 mM for N-acetyl-D-neuraminic acid (pH 7.5, 25°C, wild-type enzyme); Escherichia coli [Hsu 2005]
- 2.7 mM for L-3-deoxy-manno-2-octulosonic acid (pH 7.5, 25°C, mutant enzyme Y98H/F115L/V251I/V265I); Escherichia coli [Hsu 2005]
- 2.7 mM for N-Monochloracetylneuraminic acid; Clostridium perfringens [Schauer 1971]
- 2.8 mM for L-3-deoxy-manno-2-octulosonic acid (pH 7.5, 25°C, mutant enzyme E60A/Y98H/F115L/N153Y/D150G/V251I/V265I/Y281C/N153Y); Escherichia coli [Hsu 2005]
- 2.8 mM for N-acetyl-neuraminic acid (in 0.1 M phosphate buffer, pH 7); Escherichia coli [Wang 2006]
- 2.8 mM for N-acetylneuraminic acid; Clostridium perfringens [Nees 1976]
- 2.9 mM for N-acetylneuraminic acid (pH 7.2, Y133W mutant); Clostridium perfringens [Kruger 2001]
- 22 mM for pyruvate; Escherichia coli K-12 [Li 2008]
- 220 mM for N-acetyl-D-mannosamine; Pasteurella multocida [Li 2008]
- 245 mM for N-acetyl-D-mannosamine (cross-linked enzyme aggregates, pH 7.5, 37°C); Lactiplantibacillus plantarum [Garcia-Garcia 2011]
- 272 mM for N-acetyl-D-mannosamine (wild type enzyme, at pH 7.0 and 37°C); Latilactobacillus sakei [Garcia-Garcia 2014]
- 29 mM for N-acetylneuraminic acid (pH 7.2, D187E mutant); Clostridium perfringens [Kruger 2001]
- 3-3.5 mM for N-acetyl-L-neuraminic acid (pH 7.5, 25°C, mutant enzyme E60A/Y98H/F115L/N153Y/D150G/V251I/V265I/Y281C/N153Y); Escherichia coli [Hsu 2005]
- 3-3.5 mM for N-acetylneuraminate (at pH 7.5 and 37°C); Corynebacterium glutamicum [Ji 2015]
- 3.2 mM for N-acetylneuraminate (at 30°C, pH not specified in the publication); Staphylococcus aureus [North 2016]
- 3.2 mM for N-acetylneuraminate (mutant enzyme L199N/I229D, in sodium phosphate buffer (100 mM, pH 7.6), at 30°C); Escherichia coli [Devenish 2009]
- 3.2 mM for N-acetylneuraminic acid (pH 7.2, 250 mM phosphate buffer, wild-type); Clostridium perfringens [Kruger 2001]
- 3.3 mM for N-acetylneuraminic acid; Clostridium perfringens, Escherichia coli [Barnett 1971, Comb 1960, Aisaka 1991]
- 3.3 mM for N-glycolylneuraminic acid; Escherichia coli [Aisaka 1991]
- 3.4 mM for N-acetylneuraminate (mutant enzyme I229N, in sodium phosphate buffer (100 mM, pH 7.6), at 30°C); Escherichia coli [Devenish 2009]
- 3.42 mM for N-acetylneuraminate (mutant enzyme L171R, in sodium phosphate buffer (100 mM, pH 7.6), at 30°C); Escherichia coli [Devenish 2009]
- 3.5 mM for D-3-deoxy-manno-2-octulosonic acid (pH 7.5, 25°C, mutant enzyme Y98H/F115L/V251I/V265I); Escherichia coli [Hsu 2005]
- 3.5 mM for N-acetylneuraminic acid (E192Q mutant protein, pH 7.5, 25°C); Escherichia coli [Campeotto 2010]
- 3.5 mM for N-acetylneuraminic acid (pH 7.2, K161R mutant); Clostridium perfringens [Kruger 2001]
- 3.6 mM for N-acetylneuraminic acid; Escherichia coli [Uchida 1984]
- 3.7 mM for N-acetylneuraminate (mutant Y137F enzyme, pH 7.4, 30°C); Haemophilus influenzae [Daniels 2014]
- 3.7 mM for N-acetylneuraminic acid; Sus scrofa [Schauer 1996]
- 3.9 mM for N-acetyl-D-neuraminic acid (pH 7.5, 25°C, mutant enzyme Y98H/F115L/V251I); Escherichia coli [Hsu 2005]
- 3.9 mM for N-acetylneuraminic acid; Clostridium perfringens [Schauer 1971]
- 3.93 mM for N-acetylneuraminate (mutant enzyme I229R, in sodium phosphate buffer (100 mM, pH 7.6), at 30°C); Escherichia coli [Devenish 2009]
- 3200 mM for N-acetyl-D-mannosamine (mutant enzyme G210S/Y213G, at pH 7.0 and 37°C); Limosilactobacillus antri [Garcia-Garcia 2014]
- 333 mM for N-acetyl-D-mannosamine (wild type enzyme, at pH 7.0 and 37°C); Limosilactobacillus antri [Garcia-Garcia 2014]
- 34 mM for N-acetyl-D-neuraminic acid (pH 7.5, 25°C, mutant enzyme E192V); Escherichia coli [Williams 2005]
- 34 mM for N-acetylneuraminic acid (E192V mutant protein, pH 7.5, 25°C); Escherichia coli [Campeotto 2010]
- 35.1 mM for pyruvate (recombinant enzyme, pH and temperature not specified in the publication); Staphylococcus hominis [Zhou 2013]
- 36.2 mM for N-acetyl-L-neuraminic acid (pH 7.5, 25°C, mutant enzyme Y98H/F115L/N153Y/V251I/V265I/Y281C); Escherichia coli [Hsu 2005]
- 369.4 mM for N-acetyl-L-neuraminic acid (pH 7.5, 25°C, mutant enzyme Y98H/F115L/V251I); Escherichia coli [Hsu 2005]
- 38 mM for N-acetyl-D-neuraminic acid (pH 7.5, 25°C, mutant enzyme E192N); Escherichia coli [Williams 2005]
- 38 mM for N-acetylneuraminic acid (E192N mutant protein, pH 7.7.5, 25°C); Escherichia coli [Campeotto 2010]
- 38 mM for sialic acid (mutant enzyme E192N); Haemophilus influenzae [Woodhall 2005]
- 4 mM for N-acetylneuraminate (mutant enzyme L199N/I229R, in sodium phosphate buffer (100 mM, pH 7.6), at 30°C); Escherichia coli [Devenish 2009]
- 4 mM for N-acetylneuraminate (recombinant enzyme, pH and temperature not specified in the publication); Staphylococcus hominis [Zhou 2013]
- 4.1 mM for N-acetylneuraminate (wild type enzyme, in sodium phosphate buffer (100 mM, pH 7.6), at 30°C); Escherichia coli [Devenish 2009]
- 4.3 mM for N-acetylneuraminate (mutant enzyme L199N, in sodium phosphate buffer (100 mM, pH 7.6), at 30°C); Escherichia coli [Devenish 2009]
- 4.3 mM for N-glycolylneuraminic acid; Escherichia coli [Uchida 1984]
- 4.3 mM for pyruvate (mutant enzyme G210S/Y213G, at pH 7.0 and 37°C); Limosilactobacillus antri [Garcia-Garcia 2014]
- 4.4 mM for N-acetyl-D-neuraminic acid (pH 7.5, 25°C, wild-type enzyme); Escherichia coli [Williams 2005]
- 4.4 mM for N-acetyl-L-neuraminic acid (pH 7.5, 25°C, wild-type enzyme); Escherichia coli [Hsu 2005]
- 4.4 mM for N-acetylneuraminic acid (wild type (E192), pH 7.5, 25°C); Escherichia coli [Campeotto 2010]
- 4.4 mM for sialic acid (wild-type enzyme); Haemophilus influenzae [Woodhall 2005]
- 4.5 mM for N-Acetyl-7-O-acetylneuraminic acid; Clostridium perfringens [Schauer 1971]
- 4.6 mM for N-acetylneuraminic acid (E192D mutant protein, pH 7.5, 25°C); Escherichia coli [Campeotto 2010]
- 4.6 mM for N-glycolylneuraminic acid; Escherichia coli [Ferrero 1996]
- 4.7 mM for N-acetylneuraminate (mutant enzyme L199N/I229N, in sodium phosphate buffer (100 mM, pH 7.6), at 30°C); Escherichia coli [Devenish 2009]
- 4.8 mM for N-acetylneuraminic acid; Escherichia coli [Ferrero 1996]
- 4.9 mM for N-acetylneuraminate; Pasteurella multocida [Li 2008]
- 44 mM for N-acetylneuraminic acid (pH 7.2, E188D mutant); Clostridium perfringens [Kruger 2001]
- 5 mM for N-acetylneuraminate (mutant enzyme I229D, in sodium phosphate buffer (100 mM, pH 7.6), at 30°C); Escherichia coli [Devenish 2009]
- 5 mM for N-acetylneuraminic acid (E192M mutant protein, pH 7.5, 25°C); Escherichia coli [Campeotto 2010]
- 5.7 mM for (2S,4S,5R,6R)-5-(acetylamino)-6-[(dipropylamino)carbonyl]-2,4-dihydroxytetrahydro-pyran-2-carboxylic acid (pH 7.5, 25°C, mutant enzyme D191P); Escherichia coli [Williams 2005]
- 5.9 mM for N-acetylneuraminic acid (E192F mutant protein, pH 7.5, 25°C); Escherichia coli [Campeotto 2010]
- 5.9 mM for pyruvate (at pH 7.0 and 37°C); Mycoplasma sp. [Wang 2018]
- 53.3 mM for N-acetyl-D-mannosamine (at pH 7.5 and 37°C); Corynebacterium glutamicum [Ji 2015]
- 6 mM for N-acetylneuraminic acid (E192P mutant protein, pH 7.5, 25°C); Escherichia coli [Campeotto 2010]
- 6 mM for N-acetylneuraminic acid (E192S mutant protein, pH 7.5, 25°C); Escherichia coli [Campeotto 2010]
- 6.1 mM for N-acetylneuraminate (mutant enzyme L199R/I229N, in sodium phosphate buffer (100 mM, pH 7.6), at 30°C); Escherichia coli [Devenish 2009]
- 6.2 mM for N-acetylneuraminic acid (E192H mutant protein, pH 7.5, 25°C); Escherichia coli [Campeotto 2010]
- 6.3 mM for D-3-deoxy-manno-2-octulosonic acid (pH 7.5, 25°C, mutant enzyme Y98H/F115L/N153Y/V251I/V265I/Y281C); Escherichia coli [Hsu 2005]
- 6.9 mM for N-acetyl-D-mannosamine (at pH 7.0 and 37°C); Mycoplasma sp. [Wang 2018]
- 7.5 mM for L-3-deoxy-manno-2-octulosonic acid (pH 7.5, 25°C, wild-type enzyme); Escherichia coli [Hsu 2005]
- 7.7 mM for N-acetyl-D-mannosamine; Escherichia coli [Ferrero 1996]
- 72.4 mM for pyruvate (at pH 8.5 and 37°C); Corynebacterium glutamicum [Ji 2015]
- 8.3 mM for pyruvate; Escherichia coli [Ferrero 1996]

References:
[Uchida 1984] Uchida, Y.; Tsukada, Y.; Sugimori, T. Purification and properties of N-acetylneuraminate lyase from Escherichia coli (1984), J. Biochem., 96, 507-522.
[Nees 1976] Nees, S.; Schauer, R.; Mayer, F. Purification and characterization of N-acetylneuraminate lyase from Clostridium perfringens (1976), Hoppe-Seyler's Z. Physiol. Chem., 357, 839-853.
[DeVries 1972] DeVries, G.H.; Binkley, S.B. N-acetylneuraminic acid aldolase of Clostridium perfringens: purification, properties and mechanism of action (1972), Arch. Biochem. Biophys., 151, 234-242.
[Barnett 1971] Barnett, J.E.G.; Corina, D.L.; Rasool, G. Studies on N-acetylneuraminic acid aldolase (1971), Biochem. J., 125, 275-285.
[Mueller 1995] Mueller, H.E.; Mannheim, W. Occurence of sialidase and N-acetylneuraminate lyase in Pasteurella species (1995), Zentralbl. Bakteriol., 283, 105-114.
[Sirbasku 1970] Sirbasku, D.A.; Binkley, S.B. Purification and properties of N-acetylneuraminate lyase from beef kidney cortex (1970), Biochim. Biophys. Acta, 198, 479-482.
[Barnett 1974] Barnett, J.E.; Kolisis, F. The reaction of N-acetylneuraminate lyase with chloropyruvate (1974), Biochem. J., 143, 487-490.
[Schauer 1996] Schauer, R.; Wember, M. Isolation and characterization of sialate lyase from pig kidney (1996), Biol. Chem. Hoppe-Seyler, 377, 293-299.
[Gross 1988] Gross, H.J.; Brossmer, R. Inhibition of N-acetylneuraminate lyase by N-acetyl-4-oxo-D-neuraminic acid (1988), FEBS Lett., 232, 145-147.
[Lilley 1998] Lilley, G.G.; Barbosa, J.A.R.G.; Pearce, L.A. Expression in Escherichia coli of the putative N-acetylneuraminate lyase gene (nanA) from Haemophilus influenzae: overproduction, purification, and crystallization (1998), Protein Expr. Purif., 12, 295-304.
[Arden 1972] Arden, S.B.; Chang, W.H.; Barksdale, L. Distribution of neuraminidase and n-acetylneuraminate lyase activities among corynebacteria, mycobacteria, and nocardias (1972), J. Bacteriol., 112, 1206-1212.
[Deijl 1983] Deijl, C.M.; Vliegenthart, J.F.G. Configuration of substrate and products of N-acetylneuraminate pyruvate-lyase from Clostridium perfringens (1983), Biochem. Biophys. Res. Commun., 111, 668-674.
[Schauer 1971] Schauer, R.; Wember, M.; Wirtz-Peitz, F.; Ferreira Do Amaral, C. Studies on the substrate specificity of acylneuraminate pyruvate-lyase (1971), Hoppe-Seyler's Z. Physiol. Chem., 352, 1073-1080.
[Comb 1960] Comb, D.G.; Roseman, S. The sialic acids. I. Structure and enzymatic synthesis of N-acetylneuraminic acid (1960), J. Biol. Chem., 235, 2529-2537.
[Aisaka 1991] Aisaka, K.; Igarashi, A.; Yamaguchi, K.; Uwajima, T. Purification, crystallization and characterization of N-acetylneuraminate lyase from Escherichia coli (1991), Biochem. J., 276, 541-546.
[Izard 1994] Izard, T.; Lawrence, M.C.; Malby, R.L.; Lilley, G.G.; Colman, P.M. The three-dimensional structure of N-acetylneuraminate lyase from Escherichia coli (1994), Structure, 2, 361-369.
[Ferrero 1996] Ferrero, M.A.; Reglero, A.; Fernandez-Lopez, M.; Ordas,.; Rodriguez-Aparicio, L.B. N-acetyl-D-neuraminic acid lyase generates the sialic acid for colominic acid biosynthesis in Escherichia coli K1 (1996), Biochem. J., 317, 157-165.
[Wada 2003] Wada, M.; Hsu, C.C.; Franke, D.; Mitchell, M.; Heine, A.; Wilson, I.; Wong, C.H. Directed evolution of N-acetylneuraminic acid aldolase to catalyze enantiomeric aldol reactions (2003), Bioorg. Med. Chem., 11, 2091-2098.
[Schauer 1999] Schauer, R.; Sommer, U.; Kruger, D.; van Unen, H.; Traving, C. The terminal enzymes of sialic acid metabolism: acylneuraminate pyruvate-lyases (1999), Biosci. Rep., 19, 373-383.
[Kok 2001] Kok, G.B.; Campbell, M.; Mackey, B.L.; von Itzstein, M. Synthesis of C-3 nitrogen-containing derivatives of N-acetyl-alpha,beta-D-mannosamine as substrates for N-acetylneuraminic acid aldolase (2001), Carbohydr. Res., 332, 133-139.
[Kruger 2001] Kruger, D.; Schauer, R.; Traving, C. Characterization and mutagenesis of the recombinant N-acetylneuraminate lyase from Clostridium perfringens: insights into the reaction mechanism (2001), Eur. J. Biochem., 268, 3831-3839.
[Sommer 1999] Sommer, U.; Traving, C.; Schauer, R. The sialate pyruvate-lyase from pig kidney: purification, properties and genetic relationship (1999), Glycoconj. J., 16, 425-435.
[Barbosa 2000] Barbosa, J.A.R.G.; Smith, B.J.; DeGori, R.; Ooi, H.C.; Marcuccio, S.M.; Campi, E.M.; Jackson, W.R.; Brossmer, R.; Sommer, M.; Lawrence, M.C. Active Site Modulation in the N-Acetylneuraminate Lyase Sub-family as Revealed by the Structure of the Inhibitor-complexed Haemophilus influenzae Enzyme (2000), J. Mol. Biol., 303, 405-421.
[Smith 1999] Smith, B.J.; Lawrence, M.C.; Barbosa, J.A. Substrate-assisted catalysis in sialic acid aldolase (1999), J. Org. Chem., 64, 945-949.
[Joerger 2003] Joerger, A.C.; Mayer, S.; Fersht, A.R. Mimicking natural evolution in vitro: an N-acetylneuraminate lyase mutant with an increased dihydrodipicolinate synthase activity (2003), Proc. Natl. Acad. Sci. USA, 100, 5694-5699.
[Woodhall 2005] Woodhall, T.; Wiliams, G.; Berry, A.; Nelson, A. Creation of a tailored aldolase for the parallel synthesis of sialic acid mimetics (2005), Angew. Chem., 44, 2109-2112.
[Hsu 2005] Hsu, C.C.; Hong, Z.; Wada, M.; Franke, D.; Wong, C.H. Directed evolution of D-sialic acid aldolase to L-3-deoxy-manno-2-octulosonic acid (L-KDO) aldolase (2005), Proc. Natl. Acad. Sci. USA, 102, 9122-9126.
[Williams 2005] Williams, G.J.; Woodhall, T.; Nelson, A.; Berry, A. Structure-guided saturation mutagenesis of N-acetylneuraminic acid lyase for the synthesis of sialic acid mimetics (2005), Protein Eng. Des. Sel., 18, 239-246.
[Wang 2006] Wang, T.; Lee, W. Production of 2-keto-3-deoxy-D-glycero-D-galacto-nonopyranulosonic acid (KDN) using fusion protein of N-acetyl-D-neuraminic acid aldolase (2006), Biochem. Eng. J., 29, 75-80.
[Yu 2006] Yu, H.; Chen, X. Aldolase-catalyzed synthesis of beta-D-Galp-(1-->9)-D-KDN: a novel acceptor for sialyltransferases (2006), Org. Lett., 8, 2393-2396.
[Li 2008] Li, Y.; Yu, H.; Cao, H.; Lau, K.; Muthana, S.; Tiwari, V.K.; Son, B.; Chen, X. Pasteurella multocida sialic acid aldolase: a promising biocatalyst (2008), Appl. Microbiol. Biotechnol., 79, 963-970.
[Devenish 2009] Devenish, S.R.; Gerrard, J.A. The quaternary structure of Escherichia coli N-acetylneuraminate lyase is essential for functional expression (2009), Biochem. Biophys. Res. Commun., 388, 107-111.
[Sanchez-Carron 2011] Sanchez-Carron, G.; Garcia-Garcia, M.I.; Lopez-Rodriguez, A.B.; Jimenez-Garcia, S.; Sola-Carvajal, A.; Garcia-Carmona, F.; Sanchez-Ferrer, A. Molecular characterization of a novel N-acetylneuraminate lyase from Lactobacillus plantarum WCFS1 (2011), Appl. Environ. Microbiol., 77, 2471-2478.
[Garcia-Garcia 2011] Garcia-Garcia, M.I.; Sola-Carvajal, A.; Sanchez-Carron, G.; Garcia-Carmona, F.; Sanchez-Ferrer, A. New stabilized FastPrep-CLEAs for sialic acid synthesis (2011), Biores. Technol., 102, 6186-6191.
[Campeotto 2010] Campeotto, I.; Bolt, A.H.; Harman, T.A.; Dennis, C.; Trinh, C.H.; Phillips, S.E.; Nelson, A.; Pearson, A.R.; Berry, A. Structural insights into substrate specificity in variants of N-acetylneuraminic acid lyase produced by directed evolution (2010), J. Mol. Biol., 404, 56-69.
[Daniels 2014] Daniels, A.D.; Campeotto, I.; van der Kamp, M.W.; Bolt, A.H.; Trinh, C.H.; Phillips, S.E.; Pearson, A.R.; Nelson, A.; Mulholland, A.J.; Berry, A. Reaction mechanism of N-acetylneuraminic acid lyase revealed by a combination of crystallography, QM/MM simulation, and mutagenesis (2014), ACS Chem. Biol., 9, 1025-1032.
[Huynh 2013] Huynh, N.; Aye, A.; Li, Y.; Yu, H.; Cao, H.; Tiwari, V.K.; Shin, D.W.; Chen, X.; Fisher, A.J. Structural basis for substrate specificity and mechanism of N-acetyl-D-neuraminic acid lyase from Pasteurella multocida (2013), Biochemistry, 52, 8570-8579.
[Timms 2013] Timms, N.; Windle, C.L.; Polyakova, A.; Ault, J.R.; Trinh, C.H.; Pearson, A.R.; Nelson, A.; Berry, A. Structural insights into the recovery of aldolase activity in N-acetylneuraminic acid lyase by replacement of the catalytically active lysine with gamma-thialysine by using a chemical mutagenesis strategy (2013), ChemBioChem, 14, 474-481.
[Zhou 2013] Zhou, C.; Chen, X.; Feng, J.; Xiao, D.; Wu, Q.; Zhu, D. Molecular cloning and characterization of a N-acetylneuraminate lyase gene from Staphylococcus hominis (2013), Chin. J. Biotechnol., 29, 480-489.
[Garcia Garcia 2012] Garcia Garcia, M.I.; Sola Carvajal, A.; Garcia Carmona, F.; Sanchez Ferrer, A. Characterization of a novel N-acetylneuraminate lyase from Staphylococcus carnosus TM300 and its application to N-acetylneuraminic acid production (2012), J. Agric. Food Chem., 60, 7450-7456.
[North 2016] North, R.A.; Watson, A.J.; Pearce, F.G.; Muscroft-Taylor, A.C.; Friemann, R.; Fairbanks, A.J.; Dobson, R.C. Structure and inhibition of N-acetylneuraminate lyase from methicillin-resistant Staphylococcus aureus (2016), FEBS Lett., 590, 4414-4428 .
[Wang 2018] Wang, S.L.; Li, Y.L.; Han, Z.; Chen, X.; Chen, Q.J.; Wang, Y.; He, L.S.; Mar. Drugs 16, E80 (2018) Molecular characterization of a novel N-acetylneuraminate lyase from a deep-sea symbiotic Mycoplasma
[Garcia-Garcia 2014] Garcia-Garcia, M.I.; Gil-Ortiz, F.; Garcia-Carmona, F.; Sanchez-Ferrer, A. First functional and mutational analysis of group 3 N-acetylneuraminate lyases from Lactobacillus antri and Lactobacillus sakei 23K (2014), PLoS ONE, 9, e96976 .
[Ji 2015] Ji, W.; Sun, W.; Feng, J.; Song, T.; Zhang, D.; Ouyang, P.; Gu, Z.; Xie, J. Characterization of a novel N-acetylneuraminic acid lyase favoring industrial N-acetylneuraminic acid synthesis (2015), Sci. Rep., 5, 9341 .